Relations of Homo sapiens 3''-O-acetyl-ADP-D-ribose(2-) in HumanCyc, through Pathway Commons
These relations were computed from reaction records, so a cited paper may support only one of the underlying steps.

3''-O-acetyl-ADP-D-ribose(2-) is produced from 2''-O-acetyl-ADP-D-ribose(2-).